Proscillaridin (JAN/USAN/INN)
KEGG drug D01379
Also called: Talusin (TN)

[Properties]
* Formula: C30H42O8
* Exact mass: 530.2880
* Mol weight: 530.65

[Efficacy]
* Cardiotonic

[Targets]
* ATP1A

[Pathways of the targets]
* Cardiac muscle contraction (hsa04260)
* Adrenergic signaling in cardiomyocytes (hsa04261)

[Class]
* Cardiovascular agent
* DG01703  Cardiotonic
* DG01698  Cardiac glycoside
* DG01741  Scilla glycoside

[Classification]
* Anatomical Therapeutic Chemical (ATC) classification > C CARDIOVASCULAR SYSTEM > C01 CARDIAC THERAPY > C01A CARDIAC GLYCOSIDES > C01AB Scilla glycosides > C01AB01 Proscillaridin
* Drug groups > Cardiovascular agent > DG01703  Cardiotonic > DG01698  Cardiac glycoside > DG01741  Scilla glycoside
* Target-based classification of drugs > Enzymes > Hydrolases (EC3) > ATPase > ATP1A

[Comment]
* Scilla glycoside
* Same as: C12816
* ATC code: C01AB01

[Cross-references]
* CAS: 466-06-8
* PubChem: 7848442
* ChEBI: 32065
* LigandBox: D01379
* J-GLOBAL: J2.051F
